Regulon: AgaR regulon
Organism: Aeromonas hydrophila subsp. hydrophila ATCC 7966
Source: RegPrecise 3
Regulator type: Transcription factor
Regulation mode: repressor
Size: 10 genes in 2 operons
Method: comparative genomics reconstruction; positions are relative to the first gene's start codon
Biological process: N-acetylgalactosamine utilization
Effector: N-acetylgalactosamine-6-phosphate; Galactosamine-6-phosphate
Regulator family: DeoR
Regulator locus tag: AHA_0813
Regulog: AgaR - Psychromonadaceae/Aeromonadales

Regulated operons:
- agaR. Sites: GAAACGAAATAAAAG at -199 (score -0.2); GAAATGAATCGAAAG at -153 (score -0.7); GTAACGAAGTGAAAG at -50 (score 0.1). Genes: agaR (AHA_0813): N-acetylgalactosamine-6-phosphate deacetylase (EC 3.5.1.25).
- agaZ-agaS-agaV-agaW-agaE-agaF-agaA-agaY-agaH. Sites: CTTTCACTTCGTTAC at -237 (score 4.7); CTTTCGATTCATTTC at -134 (score 5.6); CTTTTATTTCGTTTC at -88 (score 4.9). Genes: agaZ (AHA_0812): Tagatose-6-phosphate kinase (EC 2.7.1.144); agaS (AHA_0811): Galactosamine-6-phosphate isomerase (EC 5.3.1.-); agaV (AHA_0810): PTS system, N-acetylgalactosamine-specific IIB component (EC 2.7.1.69); agaW (AHA_0809): PTS system, N-acetylgalactosamine-specific IIC component (EC 2.7.1.69); agaE (AHA_0808): PTS system, N-acetylgalactosamine-specific IID component (EC 2.7.1.69); agaF (AHA_0807): PTS system, N-acetylgalactosamine- and galactosamine-specific IIA component (EC 2.7.1.69); agaA (AHA_0806): N-acetylgalactosamine-6-phosphate deacetylase (EC 3.5.1.25); agaY (AHA_0805): Tagatose-1,6-bisphosphate aldolase (EC 4.1.2.-); agaH (AHA_0804): Predicted secreted ?-N-acetylgalactosaminidase (EC 3.2.1.49), GH36 family.
